a (2Z)-unsaturated long-chain fatty acyl-[acp] (cpd48449) in ModelSEED biochemistry

formula C27H47N3O9PR3S, charge 0; SMILES *CCCCCCCCCC/C=C\C(=O)SCCNC(=O)CCNC(=O)[C@H](O)C(C)(C)COP(=O)([O-])OC[C@H]([NH2+]*)C(*)=O

MetaCyc 2Z-Unsaturated-Long-Chain-Fatty-Acyl-ACP

Formed in:
- ETF-Oxidized + Long-Chain-Acyl-ACPs <=> ETF-Reduced + a (2Z)-unsaturated long-chain fatty acyl-[acp] (rxn57538)
Consumed in:
- N6-Hydroxy-L-lysine + a (2Z)-unsaturated long-chain fatty acyl-[acp] <=> ACP + N6-[(2Z)-unsaturated long-chain fatty acyl]-N6-hydroxy-L-lysine (rxn57599)